HTH-type transcriptional regulator, pleiotropic regulator of extracellular virulence genes
KEGG ortholog K20391
Symbol: plcR

[Pathways]
* Quorum sensing (map02024)

[Functional classification]
* KEGG Orthology (KO) > Brite Hierarchies > Protein families: genetic information processing > Transcription factors
* Transcription factors > Prokaryotic type > Helix-turn-helix > Other families

[Cross-references]
* COG: COG1396

[References]
* Okstad OA et al. Sequence analysis of three Bacillus cereus loci carrying PIcR-regulated genes encoding degradative enzymes and enterotoxin. Microbiology 145 ( Pt 11):3129-38 (1999) PMID:10589720
